# FOXF2 (forkhead box F2)

Organism: Homo sapiens
Source: CollecTRI2
Regulator class: DNA-binding transcription factor
Content: signed links from curated resources and from text mining of abstracts (ExTRI2); counts in brackets are statements of an increase or a decrease

Activated targets (24):
- ADAM12 (ADAM metallopeptidase domain 12): ExTRI2; PMID 27322209
- BAMBI (BMP and activin membrane bound inhibitor): ExTRI2, TRRUST (2 up, 0 down); PMID 19562724
- CCND1 (cyclin D1): ExTRI2; PMID 27425595
- CCNE2 (cyclin E2): ExTRI2; PMID 27425595
- CDH2 (cadherin 2): ExTRI2; PMID 32103872
- CDK2 (cyclin dependent kinase 2): ExTRI2; PMID 27425595
- CXCL12 (C-X-C motif chemokine ligand 12): ExTRI2, TRRUST (2 up, 0 down); PMID 19562724
- EYA1 (EYA transcriptional coactivator and phosphatase 1): ExTRI2; PMID 30561639
- GSK3B (glycogen synthase kinase 3 beta): ExTRI2; PMID 32103872
- H19 (H19 imprinted maternally expressed transcript): ExTRI2; PMID 31858547
- IL10 (interleukin 10): ExTRI2; PMID 30488739
- IRF2BPL (interferon regulatory factor 2 binding protein like): ExTRI2, SIGNOR (4 up, 0 down); PMID 29374064
- PAX3 (paired box 3): ExTRI2; PMID 30561639
- PDGFRB (platelet derived growth factor receptor beta): ExTRI2; PMID 26120030
- PMAIP1 (phorbol-12-myristate-13-acetate-induced protein 1): ExTRI2; PMID 30285803
- PRUNE2 (prune homolog 2 with BCH domain): ExTRI2; PMID 35929169
- SFRP1 (secreted frizzled related protein 1): ExTRI2; PMID 23376422
- SFTPB (surfactant protein B): ExTRI2, GOA (2 up, 0 down); PMID 8626802
- SHH (sonic hedgehog signaling molecule): ExTRI2 (3 up, 0 down); PMID 26745863
- SIRT1 (sirtuin 1): ExTRI2; PMID 31957802
- TGFBR3 (transforming growth factor beta receptor 3): ExTRI2; PMID 27180663
- VIM (vimentin): ExTRI2 (2 up, 0 down); PMID 33176855, 28582850, 32103872
- WASF2 (WASP family member 2): ExTRI2, TRRUST (2 up, 0 down); PMID 19562724
- ZEB2 (zinc finger E-box binding homeobox 2): ExTRI2; PMID 30285803

Repressed targets (38):
- AREG (amphiregulin): ExTRI2; PMID 30285803
- BTC (betacellulin): ExTRI2; PMID 30285803
- CDH1 (cadherin 1): ExTRI2, NTNU Curated (1 up, 4 down); PMID 11278651, 28582850, 30285803, 25798833, 32103872, 30249755
- CDKN1A (cyclin dependent kinase inhibitor 1A): ExTRI2 (0 up, 4 down); PMID 27425595
- CDKN1B (cyclin dependent kinase inhibitor 1B): ExTRI2; PMID 27425595
- CHST2 (carbohydrate sulfotransferase 2): ExTRI2; PMID 32040930
- COL1A1 (collagen type I alpha 1 chain): ExTRI2 (1 up, 1 down); PMID 32022446
- COL5A2 (collagen type V alpha 2 chain): ExTRI2 (2 up, 1 down); PMID 32022446
- CTNNB1 (catenin beta 1): ExTRI2 (1 up, 3 down); PMID 25738520, 32103872, 23376422, 29374064
- CXCL6 (C-X-C motif chemokine ligand 6): ExTRI2; PMID 36369237
- FGF18 (fibroblast growth factor 18): ExTRI2 (0 up, 3 down); PMID 32040930, 26745863
- FLT4 (fms related receptor tyrosine kinase 4): ExTRI2; PMID 29409810
- FOXC1 (forkhead box C1): ExTRI2; PMID 33898467
- FOXC2 (forkhead box C2): ExTRI2 (0 up, 2 down); PMID 26210254
- FOXF1 (forkhead box F1): ExTRI2 (0 up, 2 down); PMID 25631042, 33898467
- FOXQ1 (forkhead box Q1): ExTRI2 (1 up, 4 down); PMID 33898467, 30807702
- FZD1 (frizzled class receptor 1): ExTRI2; PMID 35660418
- GMDS (GDP-mannose 4,6-dehydratase): ExTRI2; PMID 33898467
- ID2 (inhibitor of DNA binding 2): ExTRI2; PMID 30285803
- IL1B (interleukin 1 beta): ExTRI2; PMID 30488739
- IL2 (interleukin 2): ExTRI2; PMID 35654454
- IL6 (interleukin 6): ExTRI2; PMID 30488739
- IRS1 (insulin receptor substrate 1): ExTRI2 (0 up, 2 down); PMID 20009030
- ITGB1 (integrin subunit beta 1): ExTRI2, TRRUST (0 up, 2 down); PMID 19562724
- MIR182 (microRNA 182): ExTRI2; PMID 32424142
- MT1E (metallothionein 1E): ExTRI2, TRRUST (0 up, 2 down); PMID 19562724
- MT1F (metallothionein 1F): ExTRI2, TRRUST (0 up, 2 down); PMID 19562724
- MYC (MYC proto-oncogene, bHLH transcription factor): ExTRI2; PMID 23376422
- MYOCD (myocardin): ExTRI2; PMID 25631042
- PDGFA (platelet derived growth factor subunit A): ExTRI2, TRRUST (0 up, 3 down); PMID 19562724, 25631042
- PDGFB (platelet derived growth factor subunit B): ExTRI2; PMID 25631042
- PSG7 (pregnancy specific beta-1-glycoprotein 7): ExTRI2, TRRUST (0 up, 2 down); PMID 19562724
- PTEN (phosphatase and tensin homolog): ExTRI2 (1 up, 1 down); PMID 31858547
- TGFB1 (transforming growth factor beta 1): ExTRI2 (0 up, 2 down); PMID 32424142
- TNF (tumor necrosis factor): ExTRI2; PMID 30488739
- TWIST1 (twist family bHLH transcription factor 1): ExTRI2 (0 up, 2 down); PMID 25848863
- WNT2B (Wnt family member 2B): ExTRI2; PMID 35660418
- ZEB1 (zinc finger E-box binding homeobox 1): ExTRI2; PMID 30285803, 28829888

Targets with no sign in the literature, given a positive sign by the database's default rules (14):
- CCND2 (cyclin D2): ExTRI2; PMID 33176855
- FOXP2 (forkhead box P2): ExTRI2; PMID 20553735
- GH2 (growth hormone 2): NTNU Curated; PMID 16772323
- HGF (hepatocyte growth factor): ExTRI2; PMID 36227576
- IGHD5-5 (immunoglobulin heavy diversity 5-5): ExTRI2; PMID 33176855
- LOXL1 (lysyl oxidase like 1): ExTRI2; PMID 37918464
- PTCH1 (patched 1): ExTRI2; PMID 26745863
- SCGB1A1 (secretoglobin family 1A member 1): ExTRI2; PMID 8626802
- SHOX2 (SHOX homeobox 2): ExTRI2; PMID 26745863, 33898467
- SPON1 (spondin 1): ExTRI2; PMID 33898467
- TBP (TATA-box binding protein): ExTRI2; PMID 9722567
- TGFB2 (transforming growth factor beta 2): ExTRI2; PMID 36227576
- TGFB3 (transforming growth factor beta 3): ExTRI2; PMID 36227576
- TLN1 (talin 1): NTNU Curated; PMID 11278651
